2 reactions in ModelSEED biochemistry, ordered through shared intermediates.

1. nu-Carrageenan <=> 2 Sulfate + 2 H+ + iota-Carrageenan
  galactose-6-sulfurylase, rxn21398; EC 2.5.1.-
2. O2 + mu-Carrageenan <=> 2 Sulfate + 2 H+ + kappa-Carrageenan
  RXN-11100.c, rxn21399

Name of this MetaCyc pathway: carrageenan biosynthesis
Classes: Polysaccharide Biosynthesis; Glycan Biosynthesis; Glycan Pathways; Carbohydrate Biosynthesis